MNXR205329: reaction in the MetaNetX namespace

Reaction: 11Beta-Hydroxyprogesterone + H(+) + O2 + NADPH = 4-Pregnene-11Beta,17Alpha-Diol-3,20-Dione + NADP(+) + H2O
Mass and charge balanced.
Compounds:
- 11Beta-Hydroxyprogesterone (MNXM1560475; vmhM:M00285), C21H30O3, charge 0, SMILES CC(=O)[C@H]1CC[C@H]2[C@@H]3CCC4=CC(=O)CCC4(C)C3[C@@H](O)CC12C
- H(+) (MNXM1; mnx:PROTON), H, charge 1, SMILES [H+]
- O2 (MNXM735438; chebi:15379), O2, charge 0, SMILES O=O
- NADPH (MNXM738702; chebi:57783), C21H26N7O17P3, charge -4, SMILES NC(=O)C1=CN([C@@H]2O[C@H](COP(=O)([O-])OP(=O)([O-])OC[C@H]3O[C@@H](N4C=NC5=C4N=CN=C5N)[C@H](OP(=O)([O-])[O-])[C@@H]3O)[C@@H](O)[C@H]2O)C=CC1
- 4-Pregnene-11Beta,17Alpha-Diol-3,20-Dione (MNXM1560518; vmhM:M00603), C21H30O4, charge 0, SMILES CC(=O)C1(O)CC[C@H]2[C@@H]3CCC4=CC(=O)CCC4(C)C3[C@H](O)CC21C
- NADP(+) (MNXM5; chebi:58349), C21H25N7O17P3, charge -3, SMILES NC(=O)C1=CC=C[N+]([C@@H]2O[C@H](COP(=O)([O-])OP(=O)([O-])OC[C@H]3O[C@@H](N4C=NC5=C4N=CN=C5N)[C@H](OP(=O)([O-])[O-])[C@@H]3O)[C@@H](O)[C@H]2O)=C1
- H2O (WATER; mnx:WATER), H2O, charge 0, SMILES [H]O[H]

The same reaction in each source database:
- VMH HMR_1991: Water + Nicotinamide adenine dinucleotide phosphate + 4-Pregnene-11Beta,17Alpha-Diol-3,20-Dione => O2 + h + Nicotinamide adenine dinucleotide phosphate - reduced + 11Beta-Hydroxyprogesterone
